Type: protein
Organism: Homo sapiens

Targets:
- [this protein] up-regulates IL13RA1 by binding. PMID 12704343
- [this protein] up-regulates the activity of IL4R by binding. PMID 19880493
- [this protein] up-regulates IL4R by binding. PMID 12704343

Regulator: IL13
Identifier: P35225
Protein name: Interleukin-13